Salla Disease/Infantile Sialic Acid Storage Disease
Source: PathBank, through Pathway Commons. Organism: Homo sapiens.
The pairs below are inferred automatically from reactions and complexes. Any citations are for those, not for the pair itself.

Network:
- AMDHD2 catalyses a step that precedes the step catalysed by GNPDA1 [PMID 9438414, 9714720, 12616532, 12965206, 21073341, 22692205]; GNPNAT1 [PMID 18675810, 21073341, 22692205].
- CHIT1 catalyses a step that precedes the step catalysed by HEXA.
- GFPT1 catalyses a step that precedes the step catalysed by GNPDA1 [PMID 1460020, 9438414, 9714720, 10198162, 11842094, 12616532 and 2 more]; GNPNAT1 [PMID 1460020, 10198162, 11842094, 18675810, 21310273].
- GNE catalyses a step that precedes the step catalysed by NANS [PMID 7252518, 10330343, 10334995, 10431835, 10749855, 11308027 and 6 more]; RENBP [PMID 10330343, 10431835, 12499362].
- GNPDA1 catalyses a step that precedes the step catalysed by GFPT1 [PMID 1460020, 9438414, 9714720, 10198162, 11842094, 12616532 and 2 more].
- GNPNAT1 catalyses a step that precedes the step catalysed by AMDHD2, NAGK; PGM3 [PMID 11004509, 12174217, 18675810].
- NAGK catalyses a step that precedes the step catalysed by AMDHD2 [PMID 10824116]; PGM3 [PMID 10824116, 11004509]; RENBP.
- NANP catalyses a step that precedes the step catalysed by NPL.
- NANS catalyses a step that precedes the step catalysed by NANP [PMID 10749855, 16237198]; NPL.
- NPL catalyses a step that precedes the step catalysed by GNE, RENBP.
- PGM3 catalyses a step that precedes the step catalysed by AMDHD2 [PMID 11004509]; NAGK; UAP1 [PMID 8025165, 9603950, 11004509, 11707391, 12174217].
- RENBP catalyses a step that precedes the step catalysed by GNE [PMID 10330343, 10431835, 11308027, 12499362]; NAGK [PMID 9990133, 10330343, 10431835, 10824116, 11308027, 11726282 and 3 more]; NANS.
- UAP1 catalyses a step that precedes the step catalysed by GNE [PMID 7252518, 8025165, 9603950, 10330343, 10334995, 10431835 and 7 more].
- Chitobiose is consumed under control of HEXA.
- acetyl-CoA is consumed under control of GNPNAT1.
- Each of ATP, beta-D-fructofuranose, 2-amino-2-deoxy-D-glucopyranose is consumed under control of HK1.
- UTP is consumed under control of UAP1.
- N-acetyl-D-glucosamine 6-phosphate is consumed under control of AMDHD2, NAGK, PGM3.
- alpha-D-glucosamine 6-phosphate is consumed under control of GNPDA1 [PMID 9438414, 12616532, 12965206]; GNPNAT1 [PMID 18675810].
- keto-D-fructose 6-phosphate is consumed under control of GFPT1.
- UDP-N-acetyl-alpha-D-glucosamine is consumed under control of GNE.
- Each of CMP-N-acetyl-beta-neuraminic acid, CTP is consumed under control of CMAS.
- chitin is consumed under control of CHIT1 [PMID 11085997].
- L-glutamine is consumed under control of GFPT1 [PMID 1460020, 10198162, 11842094].
- N-acetylneuraminic acid 9-phosphate is consumed under control of NANP [PMID 16237198]; NANS.
- Each of phosphoenolpyruvic acid, N-acetyl-alpha-D-mannosamine 6-phosphate is consumed under control of NANS.
- N-acetyl-beta-neuraminic acid is consumed under control of CMAS, NPL.
- N-acetyl-D-glucosamine is consumed under control of NAGK, RENBP.
- N-acetyl-beta-D-mannosamine is consumed under control of GNE, NANS, RENBP.
- 2-acetamido-2-deoxy-D-glucopyranose 1-phosphate is consumed under control of PGM3 [PMID 11004509]; UAP1 [PMID 9603950].
- Chitobiose is used to produce N-acetyl-D-glucosamine.
- acetyl-CoA is used to produce Coenzyme A, N-acetyl-D-glucosamine 6-phosphate.
- Each of ATP, beta-D-fructofuranose is used to produce ADP, keto-D-fructose 6-phosphate.
- UTP is used to produce UDP-N-acetyl-alpha-D-glucosamine.
- N-acetyl-D-glucosamine 6-phosphate is used to produce 2-acetamido-2-deoxy-D-glucopyranose 1-phosphate, ATP, N-acetyl-D-glucosamine, acetic acid, alpha-D-glucosamine 6-phosphate.
- alpha-D-glucosamine 6-phosphate is used to produce Coenzyme A, N-acetyl-D-glucosamine 6-phosphate, ammonia, keto-D-fructose 6-phosphate.
- Each of keto-D-fructose 6-phosphate, L-glutamine is used to produce L-glutamic acid, alpha-D-glucosamine 6-phosphate.
- UDP-N-acetyl-alpha-D-glucosamine is used to produce N-acetyl-beta-D-mannosamine, UDP.
- CMP-N-acetyl-beta-neuraminic acid is used to produce CTP, N-acetyl-beta-neuraminic acid.
- chitin is used to produce Chitobiose, N-acetyl-D-glucosamine.
- CTP is used to produce CMP-N-acetyl-beta-neuraminic acid.
- N-acetylneuraminic acid 9-phosphate is used to produce N-acetyl-alpha-D-mannosamine 6-phosphate, N-acetyl-beta-neuraminic acid, phosphoenolpyruvic acid.
- phosphoenolpyruvic acid is used to produce N-acetyl-beta-neuraminic acid, N-acetylneuraminic acid 9-phosphate.
- N-acetyl-beta-neuraminic acid is used to produce CMP-N-acetyl-beta-neuraminic acid, N-acetyl-beta-D-mannosamine, pyruvic acid.
- 2-amino-2-deoxy-D-glucopyranose is used to produce alpha-D-glucosamine 6-phosphate.
- N-acetyl-D-glucosamine is used to produce N-acetyl-D-glucosamine 6-phosphate, N-acetyl-beta-D-mannosamine.
- N-acetyl-alpha-D-mannosamine 6-phosphate is used to produce N-acetylneuraminic acid 9-phosphate.
- N-acetyl-beta-D-mannosamine is used to produce N-acetyl-D-glucosamine, N-acetyl-alpha-D-mannosamine 6-phosphate, N-acetyl-beta-neuraminic acid.
- 2-acetamido-2-deoxy-D-glucopyranose 1-phosphate is used to produce N-acetyl-D-glucosamine 6-phosphate, UDP-N-acetyl-alpha-D-glucosamine.
- AMDHD2 controls production of acetic acid; alpha-D-glucosamine 6-phosphate [PMID 21073341, 22692205].
- CHIT1 controls production of Chitobiose, N-acetyl-D-glucosamine.
- CMAS controls production of CMP-N-acetyl-beta-neuraminic acid [PMID 27380425]; CTP, N-acetyl-beta-neuraminic acid.
- GFPT1 controls production of alpha-D-glucosamine 6-phosphate [PMID 1460020, 10198162, 21310273]; L-glutamic acid.
- GNE controls production of N-acetyl-alpha-D-mannosamine 6-phosphate, N-acetyl-beta-D-mannosamine, UDP.
- GNPDA1 controls production of ammonia, keto-D-fructose 6-phosphate.
- GNPNAT1 controls production of Coenzyme A, N-acetyl-D-glucosamine 6-phosphate.
- HEXA controls production of N-acetyl-D-glucosamine.
- HK1 controls production of ADP, alpha-D-glucosamine 6-phosphate, keto-D-fructose 6-phosphate.
- NAGK controls production of N-acetyl-D-glucosamine, N-acetyl-D-glucosamine 6-phosphate.
- NANP controls production of N-acetyl-beta-neuraminic acid.
- NANS controls production of N-acetylneuraminic acid 9-phosphate [PMID 10749855]; N-acetyl-alpha-D-mannosamine 6-phosphate, N-acetyl-beta-neuraminic acid, phosphoenolpyruvic acid.
- NPL controls production of N-acetyl-beta-D-mannosamine, pyruvic acid.
- PGM3 controls production of N-acetyl-D-glucosamine 6-phosphate; 2-acetamido-2-deoxy-D-glucopyranose 1-phosphate [PMID 11004509].
- RENBP controls production of N-acetyl-D-glucosamine, N-acetyl-beta-D-mannosamine.
- UAP1 controls production of UDP-N-acetyl-alpha-D-glucosamine.
- acetyl-CoA reacts with alpha-D-glucosamine 6-phosphate.
- ATP reacts with beta-D-fructofuranose.
- UTP reacts with 2-acetamido-2-deoxy-D-glucopyranose 1-phosphate.
- N-acetyl-D-glucosamine 6-phosphate reacts with ADP.
- keto-D-fructose 6-phosphate reacts with L-glutamine.
- CMP-N-acetyl-beta-neuraminic acid reacts with diphosphate(4-).
- CTP reacts with N-acetyl-beta-neuraminic acid.
- phosphate(3-) reacts with N-acetylneuraminic acid 9-phosphate.
- phosphoenolpyruvic acid reacts with N-acetyl-alpha-D-mannosamine 6-phosphate, N-acetyl-beta-D-mannosamine.
- SLC17A5 controls transport of the chemical N-acetyl-beta-neuraminic acid.

Genes (17): AMDHD2, CHIT1, CMAS, GFPT1, GNE, GNPDA1, GNPNAT1, HEXA, HK1, NAGK, NANP, NANS, NPL, PGM3, RENBP, SLC17A5, UAP1
Small molecules (30): 2-acetamido-2-deoxy-D-glucopyranose 1-phosphate; 2-amino-2-deoxy-D-glucopyranose; ADP; ATP; CMP-N-acetyl-beta-neuraminic acid; CTP; Chitobiose; Coenzyme A; L-glutamic acid; L-glutamine; N-acetyl-D-glucosamine; N-acetyl-D-glucosamine 6-phosphate; N-acetyl-alpha-D-mannosamine 6-phosphate; N-acetyl-beta-D-mannosamine; N-acetyl-beta-neuraminic acid; N-acetylneuraminic acid 9-phosphate; UDP; UDP-N-acetyl-alpha-D-glucosamine; UTP; acetic acid; acetyl-CoA; alpha-D-glucosamine 6-phosphate; ammonia; beta-D-fructofuranose; chitin; diphosphate(4-); keto-D-fructose 6-phosphate; phosphate(3-); phosphoenolpyruvic acid; pyruvic acid